Reaction: UDP (MNXM1102128) + H(+) (MNXM1) + 1-20:2-2-18:2-digalactosyldiacylglycerol (MNXM32608) = UDP-alpha-D-galactose (MNXM1104754) + 1-20:2-2-18:2-monogalactosyldiacylglycerol (MNXM32609)
Mass and charge balanced.

The same reaction in each source database:
- ModelSEED: UDP-galactose + 1-(11Z,14Z-eicosadienoyl)-2-(9Z,12Z-octadecadienoyl)-3-O-beta-D-galactosyl-sn-glycerol = UDP + 1-(11Z,14Z-eicosadienoyl)-2-(9Z,12Z-octadecadienoyl)-3-O-[alpha-D-galactosyl-(1->6)-O-beta-D-galactosyl]-sn-glycerol

Names: UDP-galactose-dependent digalactosyldiacylglycerol synthase; DGD1; DGD2; DGDG synthase (ambiguous); RXN-1225.c.metaexp.CPD-8417_CPD-8423; UDP-galactose-dependent DGDG synthase; UDP-galactose:3-(beta-D-galactosyl)-1,2-diacyl-sn-glycerol 6-alpha-galactosyltransferase; UDP-galactose:MGDG galactosyltransferase; digalactosyldiacylglycerol synthase; RXN-1225.d.metaexp.CPD-8417_CPD-8423
EC numbers: 2.4.1.241 (digalactosyldiacylglycerol synthase)
Source identifiers: ModelSEED rxn22705, ModelSEED rxn37147
MetaNetX MNXR176341
